Paqr6: innate immunity interactions
Curated in InnateDB. Organism: Mus musculus.

Paqr6 interacts with Cbx5 (physical association; Paqr6 dna). chromatin immunoprecipitation assay, fibroblast, embryonic fibroblast cell line, PMID 21085687
Paqr6 interacts with L3mbtl1 (physical association; Paqr6 dna). chromatin immunoprecipitation assay, fibroblast, embryonic fibroblast cell line, PMID 21085687
Paqr6 interacts with L3mbtl2 (physical association; Paqr6 dna). chromatin immunoprecipitation assay, fibroblast, embryonic fibroblast cell line, PMID 21085687
Paqr6 interacts with Setdb1 (physical association; Paqr6 dna). chromatin immunoprecipitation assay, fibroblast, embryonic fibroblast cell line, PMID 21085687
Paqr6 interacts with Sp3 (physical association; Paqr6 dna). chromatin immunoprecipitation assay, fibroblast, embryonic fibroblast cell line, PMID 21085687